Reaction: L-leucine (MNXM1106761) [side 1] + L-valine (MNXM199) [side 2] = L-leucine (MNXM1106761) [side 2] + L-valine (MNXM199) [side 1]
Mass and charge balanced. Transport between compartments.
Compounds:
- L-leucine (MNXM1106761; chebi:57427), C6H13NO2, charge 0, SMILES CC(C)C[C@H]([NH3+])C(=O)[O-]
- L-valine (MNXM199; chebi:57762), C5H11NO2, charge 0, SMILES CC(C)[C@H]([NH3+])C(=O)[O-]

The same reaction in each source database:
- BiGG: L-Valine [cytosol] + L-Leucine [extracellular] = L-Leucine [cytosol] + L-Valine [extracellular]
- VMH: L-leucine [cytosol] + L-valine [extracellular] => L-leucine [extracellular] + L-valine [cytosol]
- VMH: L-leucine [extracellular] + L-valine [cytosol] => L-leucine [cytosol] + L-valine [extracellular]

Names: Transport of L-Valine by LAT1 in association with 4F2hc, across the apical surface of the memebranes and Amino Acid-Polyamine-Organocation (APC)
EC numbers: 2.A.3.8.1
Source identifiers: BiGG VALLAT1tc, VMH VALLAT1tc, VMH r1644
MetaNetX MNXR105184
